Receptor: PTGER3
Organism: Homo sapiens
Protein name: Prostaglandin E2 receptor EP3 subtype

Ligands in cell-cell communication lists:
GHRL (Appetite-regulating hormone): listed by CellCall (via LIANA), CellPhoneDB (via LIANA), CellTalkDB, LIANA consensus, NicheNet v1, NicheNet v2; predicted; PMID 32103204
PTGES (Prostaglandin E synthase): listed by OmniPath ligrecextra, Pavlicev 2017; PMID 34949672, 21508345
PTGES2 (Prostaglandin E synthase 2): listed by OmniPath ligrecextra, Pavlicev 2017; PMID 34949672, 21508345
PTGES3 (Prostaglandin E synthase 3): listed by OmniPath ligrecextra, Pavlicev 2017; PMID 34949672, 21508345
Prostaglandin E2: listed by MEBOCOST, MetaLinksDB; metabolite receptor; metabolite activation; metabolite binding; score 999
(-)-Morphine: listed by MetaLinksDB; metabolite binding; score 382
2-Arachidonyl Glycerol ether: listed by MetaLinksDB; metabolite binding; score 205
AGT (Angiotensinogen): listed by NicheNet v1; predicted
APLN (Apelin): listed by NicheNet v1; predicted
Acetaldehyde: listed by MetaLinksDB; metabolite binding; score 322
Acetylcholine: listed by MetaLinksDB; metabolite activation; score 927
Adenosine: listed by MetaLinksDB; metabolite binding; score 928
Alfentanil: listed by MetaLinksDB; metabolite binding; score 273
Amitriptyline: listed by MetaLinksDB; metabolite binding; score 286
Amoxapine: listed by MetaLinksDB; metabolite binding; score 214
Amphetamine: listed by MetaLinksDB; metabolite binding; score 275
Anandamide: listed by MetaLinksDB; metabolite binding; score 211
Bimatoprost: listed by MetaLinksDB; metabolite binding; score 824; metabolite activation
C5 (Complement C5): listed by NicheNet v1; predicted
CCL19 (C-C motif chemokine 19): listed by NicheNet v1; predicted
CCL20 (C-C motif chemokine 20): listed by NicheNet v1; predicted
CCL21 (C-C motif chemokine 21): listed by NicheNet v1; predicted
CCL25 (C-C motif chemokine 25): listed by NicheNet v1; predicted
CCL27 (C-C motif chemokine 27): listed by NicheNet v1; predicted
CCL28 (C-C motif chemokine 28): listed by NicheNet v1; predicted
CCL5 (C-C motif chemokine 5): listed by NicheNet v1; predicted
CMTM4 (CKLF-like MARVEL transmembrane domain-containing protein 4): listed by NicheNet v1; predicted
CORT (Cortistatin): listed by NicheNet v1; predicted
CXCL10 (C-X-C motif chemokine 10): listed by NicheNet v1; predicted
CXCL11 (C-X-C motif chemokine 11): listed by NicheNet v1; predicted
CXCL12 (Stromal cell-derived factor 1): listed by NicheNet v1; predicted
CXCL13 (C-X-C motif chemokine 13): listed by NicheNet v1; predicted
CXCL16 (C-X-C motif chemokine 16): listed by NicheNet v1; predicted
CXCL2 (C-X-C motif chemokine 2): listed by NicheNet v1; predicted
CXCL3 (C-X-C motif chemokine 3): listed by NicheNet v1; predicted
CXCL5 (C-X-C motif chemokine 5): listed by NicheNet v1; predicted
CXCL6 (C-X-C motif chemokine 6): listed by NicheNet v1; predicted
CXCL9 (C-X-C motif chemokine 9): listed by NicheNet v1; predicted
Carvedilol: listed by MetaLinksDB; metabolite binding; score 274
Chlorpromazine: listed by MetaLinksDB; metabolite binding; score 267
Ciprofloxacin: listed by MetaLinksDB; metabolite binding; score 282
Clenbuterol: listed by MetaLinksDB; metabolite binding; score 276
Cyclohexylamine: listed by MetaLinksDB; metabolite binding; score 307
D-Mannose: listed by MetaLinksDB; metabolite binding; score 322
Desipramine: listed by MetaLinksDB; metabolite binding; score 280
Dopamine: listed by MetaLinksDB; metabolite binding; score 930
GAL (Galanin peptides): listed by NicheNet v1; predicted
Glycine: listed by MetaLinksDB; metabolite binding; score 283
Histamine: listed by MetaLinksDB; metabolite binding; score 946; metabolite activation
INSL5 (Insulin-like peptide INSL5): listed by NicheNet v1; predicted
Indomethacin: listed by MetaLinksDB; metabolite binding; score 979; metabolite inhibition
MG(0:0/20:4(5Z,8Z,11Z,14Z)/0:0): listed by MetaLinksDB; metabolite binding; score 910
Misoprostol: listed by MetaLinksDB; metabolite binding; score 930; metabolite activation
NPY (Pro-neuropeptide Y): listed by NicheNet v1; predicted
Norepinephrine: listed by MetaLinksDB; metabolite binding; score 929
Nortriptyline: listed by MetaLinksDB; metabolite binding; score 286
Oxymetazoline: listed by MetaLinksDB; metabolite binding; score 270
PA(16:0/16:0): listed by MetaLinksDB; metabolite binding; score 322
PDYN (Proenkephalin-B): listed by NicheNet v1; predicted
PE(16:0/16:0): listed by MetaLinksDB; metabolite binding; score 322
PENK (Proenkephalin-A): listed by NicheNet v1; predicted
PF4 (Platelet factor 4): listed by NicheNet v1; predicted
PGE2 (made or released through PTGES): listed by CellChatDB v2; Prostaglandin signalling; non-protein signaling; PMID 34949672, 21508345
PGE2 (made or released through PTGES2): listed by CellChatDB v2; Prostaglandin signalling; non-protein signaling; PMID 34949672, 21508345
PGE2 (made or released through PTGES3): listed by CellChatDB v2; Prostaglandin signalling; non-protein signaling; PMID 34949672, 21508345
PIK3CB (Phosphatidylinositol 4,5-bisphosphate 3-kinase catalytic subunit beta isoform): listed by NicheNet v1; predicted
PMCH (Pro-MCH): listed by NicheNet v1; predicted
PNOC (Prepronociceptin): listed by NicheNet v1; predicted
POMC (Pro-opiomelanocortin): listed by NicheNet v1; predicted
PPBP (Platelet basic protein): listed by NicheNet v1; predicted
PPY (Pancreatic polypeptide prohormone): listed by NicheNet v1; predicted
PTGDS (Prostaglandin-H2 D-isomerase): listed by Pavlicev 2017
PTGIS (Prostacyclin synthase): listed by Pavlicev 2017
PTGS2 (Prostaglandin G/H synthase 2): listed by Pavlicev 2017
PYY (Peptide YY): listed by NicheNet v1; predicted
Palmitic acid: listed by MetaLinksDB; metabolite binding; score 467; metabolite activation
Polyoxyethylene 40 monostearate: listed by MetaLinksDB; metabolite binding; score 287
Prazosin: listed by MetaLinksDB; metabolite binding; score 366
Prostaglandin E1: listed by MetaLinksDB; metabolite binding; score 804
ProstaglandinE2 (made or released through PTGES): listed by CellPhoneDB v5; Signaling by Prostaglandin; ligand-receptor
ProstaglandinE2 (made or released through PTGES2): listed by CellPhoneDB v5; Signaling by Prostaglandin; ligand-receptor
ProstaglandinE2 (made or released through PTGES3): listed by CellPhoneDB v5; Signaling by Prostaglandin; ligand-receptor
RLN3 (Relaxin-3): listed by NicheNet v1; predicted
Retinal: listed by MetaLinksDB; metabolite binding; score 322
SAA1 (Serum amyloid A-1 protein): listed by NicheNet v1; predicted
SST (Somatostatin): listed by NicheNet v1; predicted
Serotonin: listed by MetaLinksDB; metabolite binding; score 928
Tamsulosin: listed by MetaLinksDB; metabolite binding; score 325
Thioproperazine: listed by MetaLinksDB; metabolite binding; score 275
Thymidine: listed by MetaLinksDB; metabolite binding; score 205
Trazodone: listed by MetaLinksDB; metabolite binding; score 209
Trehalose: listed by MetaLinksDB; metabolite binding; score 322
Valsartan: listed by MetaLinksDB; metabolite binding; score 417; metabolite activation
beta-Ionone: listed by MetaLinksDB; metabolite binding; score 322